MNXR95837: Glucuronidated compound transport (ER)

Reaction: androsterone 3-glucosiduronic acid [side 1] = androsterone 3-glucosiduronic acid [side 2]
Mass and charge balanced. Transport between compartments.
Compounds:
- androsterone 3-glucosiduronic acid (MNXM1103774; chebi:28832), C25H38O8, charge 0, SMILES C[C@]12CC[C@@H](O[C@@H]3O[C@H](C(=O)O)[C@@H](O)[C@H](O)[C@H]3O)C[C@@H]1CC[C@@H]1[C@@H]2CC[C@]2(C)C(=O)CC[C@@H]12

The same reaction in each source database:
- BiGG ANDRSTRNGLCtr (Glucuronidated compound transport (ER)): Androsterone glucuronide [endoplasmic reticulum] = Androsterone glucuronide [cytosol]
- BiGG EX_andrstrnglc_e (Androsterone glucuronide exchange): Androsterone glucuronide [model boundary] = Androsterone glucuronide [extracellular]
- VMH ANDRSTRNGLCtr: androsterone 3-glucosiduronic acid [cytosol] => androsterone 3-glucosiduronic acid [endoplasmic reticulum]
